Organism: Variovorax paradoxus S110
Source: RegPrecise 3
Regulator type: Transcription factor
Regulation mode: repressor
Size: 3 genes in 2 operons
Method: comparative genomics reconstruction; positions are relative to the first gene's start codon

Regulated operons:
Operon rpoH
  Site: TTAGCACTCCCTCCAATCGAGTGCTAA at -55 (score 6.9)
  rpoH (Vapar_4379): Heat shock response RNA polymerase sigma factor RpoH (Sigma 32)
Operon groS-groL
  Site: TTAGCACTCGCTGCTGACGAGTGCTAA at -110 (score 7)
  groS (Vapar_1119): Heat shock protein 60 family co-chaperone GroES
  groL (Vapar_1118): Heat shock protein 60 family chaperone GroEL

Regulon: HrcA regulon
Biological process: Heat shock response
Effector: Heat shock
Regulator family: HrcA
Regulator locus tag: Vapar_4335
Regulog: HrcA - Comamonadaceae
